holo [EntF peptidyl-carrier protein] (Enterobactin synthase component F, entF, UniProt P11454)

Organism: Escherichia coli K-12
EC: 2.7.7.-

Function
Involved in ligase activity. Activates the carboxylate group of L-serine via ATP- dependent PPi exchange reactions to the aminoacyladenylate, preparing that molecule for the final stages of enterobactin synthesis. Holo-entF acts as the catalyst for the formation of the three amide and three ester bonds present in the cyclic (2,3- dihydroxybenzoyl)serine trimer enterobactin, using seryladenylate and acyl-holo-entB (acylated with 2,3-dihydroxybenzoate by entE).

Reactions catalysed
a 2,3-dihydroxybenzoyl-[EntB isochorismatase/aryl-carrier protein] + a seryl-[EntF peptidyl-carrier protein] => a holo-[EntB isochorismatase/aryl-carrier protein] + a DHB-seryl-[EntF peptidyl-carrier protein] + Hydrogen Ion
3 a DHB-seryl-[EntF peptidyl-carrier protein] => Chymosin preparation, escherichia coli k-12 + 3 a holo-[EntF peptidyl-carrier protein]